SynGO synapse annotation of Aurka
Organism: Mus musculus
Type: Gene Ontology causal activity model
Rationale: Fig.1: "Immunolocalization of polyadenylation/translation factors in dendrites of cultured hippocampal neurons" - "Cultures of rat primary hippocampal neurons were probed with antibodies directed against PAP, the 100 kDa subunit of CPSF (CPSF100), Aurora, maskin and eIF4E (all of the antibodies have been used previously for immunolocalization; Hodgman et al., 2001), as well as those against synaptophysin and αCaMKII, which serve as synaptic markers. Figure 1A shows that immunoreactivity for all these polyadenylation/translation factors was evident in the cell body, and in some cases was distributed as puncta along the dendrites, which is similar to that observed for CPEB (Wu et al., 1998). " Fig.2: "Identification of polyadenylation/translation factors at the postsynaptic density (PSD)" - " All the other polyadenylation/translation factors were detected in the PSD, although only Aurora and maskin were enriched in that fraction (Figure 2A). Because PAP, CPSF100 and eIF4E are known to function in other regions of neurons, their lack of enrichment in the PSD was an expected result.". Experimental description: - "Cultures of rat hippocampal neurons were..." - "PSD fractions were prepared from 3-week-old mouse brain as ..." Note: Several gene Aurora paralogs exist. This paper looks at Aurora A as derived from the mentioned alternative names Eg2 and IAK1.

Annotated activities:
1. activity of Aurka [PMID 11980711]
   occurs in: postsynaptic density (part of glutamatergic synapse (part of hippocampal formation)) [PMID 11980711]

Gene products: Aurka